ZDB-PUB-180907-3 slpb2
Organism: Danio rerio
Type: Gene Ontology causal activity model
Gene products: slbp2

Activities:
1. histone pre-mRNA stem-loop binding, enabled by slbp2 [direct assay: PMID 30185624]
   is causally upstream of or within oogenesis [mutant phenotype: PMID 30185624]
2. histone pre-mRNA stem-loop binding, enabled by slbp2 [direct assay: PMID 30185624]
   is causally upstream of or within embryonic cleavage [mutant phenotype: PMID 30185624]